Organism: Methanoregula boonei (strain DSM 21154 / JCM 14090 / 6A8)

Member: Fructose-1,6-bisphosphatase class 1, gene fbp (Mboo_1610), UniProt A7I8R6, EC 3.1.3.11
  beta-D-fructose 1,6-bisphosphate + H2O = beta-D-fructose 6-phosphate + phosphate [RHEA:11064]
  Cofactors: Mg(2+)
  Location: Cytoplasm
  Evidence for the pathway: by sequence model

Pathway: gluconeogenesis (carbohydrate biosynthesis) in Methanoregula boonei (strain DSM 21154 / JCM 14090 / 6A8).
